Organism: Homo sapiens

Complexes listed under this subunit:
- HT_SC_Cluster347: [this subunit], CHMP7 [Compleat]
- [this subunit] x2 [PDB; PDB:1wyi, PDB:6c2g, PDB:7uxv, PDB:7uxb, PDB:1hti, PDB:6up8, PDB:2jk2, PDB:6upf]

Subunit: TPI1